iECB_1328: Lipopolysaccharide Biosynthesis Recycling
Organism: Escherichia coli B str. REL606
2 reactions and 6 genes.

1. Phosphoethanolamine lipid IVa transport via vector periplasm to extracellular (ENLIPIDAt1ex)
   Periplasmic lipid A binding protein + 1' Phosphoethanolamin lipidIVa -> 1' Phosphoethanolamin lipidIVa  (periplasm)
   Genes: (yhbG [ECB_03066] and yjgP [ECB_04127] and yjgQ [ECB_04128]) or (yhbG [ECB_03066] and yjgP [ECB_04127] and yjgQ [ECB_04128] and yrbK [ECB_03064])
   MetaNetX MNXR138264

2. Phosphoethanolamine lipid IVa transport via vector periplasm to extracellular (ENLIPIDAt2ex)
   1' Phosphoethanolamin lipidIVa [periplasm] -> Periplasmic lipid A binding protein [periplasm] + 1' Phosphoethanolamin lipidIVa [extracellular space]
   Genes: imp [ECB_00058] and rlpB [ECB_00610]
   MetaNetX MNXR138265

Genes: yhbG, yjgP, yjgQ, yrbK, imp, rlpB